ITIH5
Organism: Homo sapiens
Identifier: Q86UX2
Protein name: Inter-alpha-trypsin inhibitor heavy chain H5

Regulation collected from pathway and interaction resources:
ESR1 (Estrogen receptor) regulates transcription of ITIH5 [HTRIdb; PMID 18414489]

Intercellular roles and location: ecm, ecm regulator, intracellular, secreted, secreted peptidase inhibitor